MNXR122822: RXN-9445.c

Reaction: 3'-dehydro-ATP = 3'-amino-3'-deoxyATP
Not balanced or not checked.
Compounds:
- 3'-dehydro-ATP (MNXM4978; chebi:27782), C10H14N5O13P3, charge 0, SMILES NC1=NC=NC2=C1N=CN2[C@@H]1O[C@H](COP(=O)(O)OP(=O)(O)OP(=O)(O)O)C(=O)[C@H]1O
- 3'-amino-3'-deoxyATP (MNXM9937; metacycM:CPD-10100), C10H14N6O12P3, charge -3, SMILES NC1=C2N=CN([C@@H]3O[C@H](COP(=O)([O-])OP(=O)([O-])OP(=O)([O-])[O-])[C@@H]([NH3+])[C@H]3O)C2=NC=N1

The same reaction in each source database:
- MetaCyc RXN-9445: 3'-dehydro-ATP => 3'-amino-3'-deoxyATP
- ModelSEED rxn25574 (RXN-9445.c): 3'-Keto-3'-deoxy-ATP = 3'-amino-3'-deoxy ATP
